A KEGG ortholog group

## Functional classification
KEGG Orthology (KO) > Not Included in Pathway or Brite > Poorly characterized > Function unknown

Name of this ortholog: uncharacterized protein
KEGG ortholog K07138

## Cross-references
COG: COG2768
